# F-box only protein 6 (gene FBXO6, UniProt Q3SX24, BMDBP01904)

Organism: Bos taurus
Type: enzyme
Specific function: Substrate-recognition component of some SCF (SKP1-CUL1-F-box protein)-type E3 ubiquitin ligase complexes. Involved in endoplasmic reticulum-associated degradation pathway (ERAD) for misfolded lumenal proteins by recognizing and binding sugar chains on unfolded glycoproteins that are retrotranslocated into the cytosol and promoting their ubiquitination and subsequent degradation. Able to recognize and bind denatured glycoproteins, which are modified with not only high-mannose but also complex-type oligosaccharides. Also recognizes sulfated glycans. Also involved in DNA damage response by specifically recognizing activated CHEK1 (phosphorylated on 'Ser-345'), promoting its ubiquitination and degradation. Ubiquitination of CHEK1 is required to insure that activated CHEK1 does not accumulate as cells progress through S phase, or when replication forks encounter transient impediments during normal DNA replication (By similarity).

## Associated metabolites
D-Mannose

## Pathways
Protein modification; Protein ubiquitination